Pathway figure: Generation of PD-L1 and PD-L2 in cancer cells: From nuclear chromatin reorganization to extracellular presentation
Paper: The generation of PD-L1 and PD-L2 in cancer cells: From nuclear chromatin reorganization to extracellular presentation. Zhiwei Fan, et al. Acta Pharm Sin B. 2022 Mar;12(3):1041-1053. PMC9069407, F3
Possible Homo sapiens genes, matched automatically to the figure's text: IFNG, CMTM6, CMTM4, SPOP, HIP1R, VIM, KPNA2, STAT3, KPNB1, GSDMC, STAG2, STAG1
Possible Mus musculus genes, matched automatically to the figure's text: Ifng, Cmtm6, Cmtm4, Spop, Ifna, Hip1r, Vim, Kpna2, Stat3, Kpnb1, Gsdmc, ac, Stag2, Stag1

Caption: The regulation of PD-L1 in tumor microenviroment and the dynamic cellular distribution. In tumor microenviroment, there are lots of reported factors, such as IFNγ, IFNα, IFNβ, IL-17, IL-4, IL-27, IL-6, Fibronectin, Vironectin and the stiffness, that can induce the expression of PD-L1 and PD-L2 via different mechanism at different levels. Expressed PD-L1 and PD-L2 resident on membrane to inactivate T cells locally. The membrane PD-L1 can translocate to nucleus through HIP1R/KPNA2/KPNB1 pathway. Nuclear PD-L1 is acetylated and translocates to membrane via exportin. Intracellular PD-L1 can secrete to tumor microenviroment or even long distance via exosome. Unlike the membrane resident PD-L1 inactivates T cells locally, the exosome-containing PD-L1 can systematically inactivate T cell function. The protein stability of PD-L1 was regulated by CMTM6 or CMTM4 by blocking SPOP- and β-TrCP-mediated degradation. However, in low energy condition, the activated AMPK can phosphorylate PD-L1 and disrupt the interaction between PD-L1 and CMTM4. Thus, the tumor microenviroment can substantially affects the distribution and function of PD-L1 not only locally but also systematically.
